N2b-N3a:O2a-*:C2c-C3b
KEGG reaction class RC03625 (atom-type changes at the reaction centre, the different atoms and the matched atoms)

## Substrate-product pairs
* N-(Sulfonatooxy)alkanimidothioate / Thiocyanate

## Reactions
* N-(Sulfonatooxy)alkanimidothioate <=> Thiocyanate + Sulfate (R13784)

## Pathways
* Glucosinolate metabolism (rn00966)

## Orthologs
* phenyl-N-(sulfonatooxy)methanimidothioate sulfolyase [EC:4.8.1.7] (K26382)
* N-(sulfonatooxy)prop-2-enimidothioate sulfolyase [EC:4.8.1.8] (K26383)
